Receptor: Asgr1
Organism: Mus musculus
Protein name: Asialoglycoprotein receptor 1

Ligands in cell-cell communication lists:
Tg (Thyroglobulin): listed by Baccin 2020, Cain 2020, ConnectomeDB2025, LIANA mouse consensus, NicheNet v1, OmniPath ligrecextra, Skelly 2018; inferred from the human pair; predicted; secreted ligand; curators' verdict: not expressed; PMID 12477859
Hp (Haptoglobin): listed by Cain 2020, LIANA mouse consensus, OmniPath ligrecextra, Skelly 2018; PMID 32196115
Hsp90b1 (Endoplasmin): listed by Cain 2020, LIANA mouse consensus, OmniPath ligrecextra; PMID 32196115, 12167617
F8 (Coagulation factor VIII): listed by ConnectomeDB2025; inferred from the human pair; PMID 15946216